MNXR167998: reaction in the MetaNetX namespace

Reaction: 2-(5Z,8Z,11Z,14Z)-eicosatetraenoyl-sn-glycero-3-phosphocholine (MNXM1369680) + H2O (WATER) = H(+) (MNXM1) + 2-(5Z,8Z,11Z,14Z-eicosatetraenoyl)-sn-glycero-3-phosphate (MNXM734173) + choline (MNXM90)
Mass and charge balanced.

The same reaction in each source database:
- Rhea 41392: 2-(5Z,8Z,11Z,14Z)-eicosatetraenoyl-sn-glycero-3-phosphocholine + H2O = 2-(5Z,8Z,11Z,14Z-eicosatetraenoyl)-sn-glycero-3-phosphate + choline + H(+)
